Trinitrobenzenesulfonic Acid
organism not stated, Comparative Toxicogenomics Database, MeSH D014302

Effects on cell and tissue processes:
- CAT protein inhibits the reaction [[Trinitrobenzenesulfonic Acid co-treated with Glutathione co-treated with NADP co-treated with GSR protein] results in increased hydrogen peroxide biosynthetic process] (PMID 10830784)
- [Trinitrobenzenesulfonic Acid co-treated with Glutathione co-treated with NADP co-treated with GSR protein] results in increased hydrogen peroxide biosynthetic process (PMID 10830784)
